# sesterfisherol synthase
KEGG ortholog K23032
EC: 4.2.3.176

Functional classification
* KEGG Orthology (KO) > Not Included in Pathway or Brite > Unclassified: metabolism > Enzymes with EC numbers
* Enzymes > 4. Lyases > 4.2  Carbon-oxygen lyases > 4.2.3  Acting on phosphates > 4.2.3.176  sesterfisherol synthase

References
* Ye Y et al. Genome Mining for Sesterterpenes Using Bifunctional Terpene Synthases Reveals a Unified Intermediate of Di/Sesterterpenes. J Am Chem Soc 137:11846-53 (2015) PMID:26332841
